Organism: Homo sapiens

Regulation collected from pathway and interaction resources:
- NUP50 (Nuclear pore complex protein Nup50) activates [this gene product] [HINT, HuRI, IntAct, Wang; PMID 22130666, 26496610, 33961781, 35271311, 25416956, 31515488, 32296183]
- NUP153 (Nuclear pore complex protein Nup153) activates [this gene product] [HINT, Wang; PMID 26496610, 33961781, 35271311]
- CSNK1A1 (Casein kinase I isoform alpha) acts on [this gene product] [PhosphoPoint, SPIKE; PMID 12062430]
- ITK (Tyrosine-protein kinase ITK/TSK) acts on [this gene product] [PhosphoPoint, SPIKE; PMID 16713569]
- Signalling regulators without a cited paper, each activates [this gene product]: AAAS, NUP155, NUP188, NUP205, NUP210, NUP214, NUP35, NUP42, NUP43, NUP85, NUP88, NUP93, NUP98, POM121, RAE1, RANBP2, SEH1L, TPR [Wang]
- Signalling regulators without a cited paper, each acts on [this gene product]: CHEK1 [PhosphoSite, iPTMnet]
- AR (Androgen receptor) regulates transcription of [this gene product] [HTRIdb; PMID 20610535]
- SRF (Serum response factor) induces transcription of [this gene product] [TRRUST, DoRothEA confidence D; PMID 21131446]
- TP73 (Tumor protein p73) regulates transcription of [this gene product] [HTRIdb; PMID 21245298]
- Phosphorylation at Ser18 by CHEK1 [PhosphoSite]
- Binding partners, no direction known: ANP32A [HINT, HPRD, SPIKE; PMID 35271311, 16713569]; ANP32B [HINT, HuRI, IntAct; PMID 35271311, 21988832, 25416956, 32296183]; H2BC21 [HPRD, SPIKE; PMID 11824786, 16713569]; H3-4 [HPRD, SPIKE; PMID 11824786, 16713569]; LEF1 [HPRD, SPIKE; PMID 8631802, 16713569]; LMNB1 [HINT, HuRI, IntAct; PMID 26496610, 35271311, 32296183]; LMO4 [HPRD, SPIKE; PMID 15231748, 16713569]; LYAR [HINT, SPIKE; PMID 17353931, 33961781]; PAX5 [HPRD, SPIKE; PMID 10748034, 16713569]; POLR3C [HINT, HuRI, IntAct; PMID 33961781, 32296183]; RAG1 [HINT, HPRD, Lit-BM-17, SPIKE; PMID 19118899, 8052633, 8777717, 16713569]; RUNX1T1 [HPRD, SPIKE; PMID 10951564, 16713569]; SRP19 [HPRD, SPIKE; PMID 11682607, 16713569]; STAT1 [HINT, HPRD, InnateDB, IntAct, SPIKE; PMID 10964507, 12048190, 16298512, 17596301, 26966684, 12740372, 16713569]; STAT3 [HPRD, SPIKE; PMID 16298512, 19084525]; TAF9 [HPRD, IntAct, SPIKE; PMID 16713569, 25416956]; UBR5 [HPRD, Lit-BM-17; PMID 12011095]

Intercellular roles and location: intracellular
NetPath pathways: Fibroblast growth factor-1 (FGF1)

Target: KPNA1
Identifier: P52294
Protein name: Importin subunit alpha-5